N-acetylneuraminate degradation in Escherichia coli O157:H7 (strain EC4115 / EHEC)

Class: Amino-sugar metabolism

Sub-pathway: D-fructose 6-phosphate from N-acetylneuraminate
Step 1 of 5: N-acetylneuraminate lyase, gene nanA (ECH74115_4542), UniProt B5YSV2, EC 4.1.3.3
  aceneuramate = aldehydo-N-acetyl-D-mannosamine + pyruvate [RHEA:23296]
  Location: Cytoplasm
  Function: Catalyzes the reversible aldol cleavage of N-acetylneuraminic acid (sialic acid; Neu5Ac) to form pyruvate and N-acetylmannosamine (ManNAc) via a Schiff base intermediate.
  Evidence for the pathway: by sequence model
Step 2 of 5: N-acetylmannosamine kinase, gene nanK (ECH74115_4539), UniProt B5YSU9, EC 2.7.1.60
  an N-acyl-D-mannosamine + ATP = an N-acyl-D-mannosamine 6-phosphate + ADP + H(+) [RHEA:23832]
  Function: Catalyzes the phosphorylation of N-acetylmannosamine (ManNAc) to ManNAc-6-P.
  Evidence for the pathway: by sequence model
Step 3 of 5: N-acetylmannosamine-6-phosphate 2-epimerase, gene nanE (ECH74115_4540), UniProt B5YSV0, EC 5.1.3.9
  an N-acyl-D-mannosamine 6-phosphate => an N-acyl-D-glucosamine 6-phosphate [RHEA:23932]
  aldehydo-N-acetyl-D-mannosamine 6-phosphate => N-acetyl-D-glucosamine 6-phosphate [RHEA:25257]
  Function: Epimerase involved in the degradation of sialic acid. Converts N-acetylmannosamine-6-phosphate (ManNAc-6-P) to N-acetylglucosamine-6-phosphate (GlcNAc-6-P).
  Evidence for the pathway: by sequence model
Step 5 of 5: Glucosamine-6-phosphate deaminase, gene nagB (ECH74115_0769), UniProt B5YQM0, EC 3.5.99.6
  alpha-D-glucosamine 6-phosphate + H2O = beta-D-fructose 6-phosphate + NH4(+) [RHEA:12172]
  Regulation: Allosterically activated by N-acetylglucosamine 6-phosphate (GlcNAc6P).
  Evidence for the pathway: by sequence model
